Biliverdine
Danio rerio, Comparative Toxicogenomics Database, MeSH D001664

Effects on cell and tissue processes:
- [[chromic chloride results in increased abundance of Chromium] which affects lipid metabolic process] which results in increased abundance of Biliverdine, in Embryo, Nonmammalian (PMID 36727205)
- [[Potassium Dichromate results in increased abundance of Chromium] which affects lipid metabolic process] which results in increased abundance of Biliverdine, in Embryo, Nonmammalian (PMID 36727205)
